MNXR192740: (2E)-2-enoyl-CoA:NADP+ 4-oxidoreductase

Reaction: (2E,4Z)-2,4-Dienoyl-CoA + NADPH = NADP(+) + trans-2,3-Dehydroacyl-CoA
Not balanced or not checked.
Compounds:
- (2E,4Z)-2,4-Dienoyl-CoA (MNXM1133736; keggC:C22258), C26H39N7O17P3S*, charge 0, SMILES [*]/C=C\C=C\C(=O)SCCNC(=O)CCNC(=O)[C@H](O)C(C)(C)COP(=O)(O)OP(=O)(O)OC[C@H]1O[C@@H](N2C=NC3=C2N=CN=C3N)[C@H](O)[C@@H]1OP(=O)(O)O
- NADPH (MNXM738702; chebi:57783), C21H26N7O17P3, charge -4, SMILES NC(=O)C1=CN([C@@H]2O[C@H](COP(=O)([O-])OP(=O)([O-])OC[C@H]3O[C@@H](N4C=NC5=C4N=CN=C5N)[C@H](OP(=O)([O-])[O-])[C@@H]3O)[C@@H](O)[C@H]2O)C=CC1
- NADP(+) (MNXM5; chebi:58349), C21H25N7O17P3, charge -3, SMILES NC(=O)C1=CC=C[N+]([C@@H]2O[C@H](COP(=O)([O-])OP(=O)([O-])OC[C@H]3O[C@@H](N4C=NC5=C4N=CN=C5N)[C@H](OP(=O)([O-])[O-])[C@@H]3O)[C@@H](O)[C@H]2O)=C1
- trans-2,3-Dehydroacyl-CoA (MNXM728528; keggC:C00658), C24H37N7O17P3S*, charge 0, SMILES [*]/C=C/C(=O)SCCNC(=O)CCNC(=O)[C@H](O)C(C)(C)COP(=O)(O)OP(=O)(O)OC[C@H]1O[C@@H](N2C=NC3=C2N=CN=C3N)[C@H](O)[C@@H]1OP(=O)(O)O
EC numbers: 1.3.1.34 (2,4-dienoyl-CoA reductase [(2E)-enoyl-CoA-producing])

The same reaction in each source database:
- KEGG R12620 ((2E)-2-enoyl-CoA:NADP+ 4-oxidoreductase): trans-2,3-Dehydroacyl-CoA + NADP+ <=> (2E,4Z)-2,4-Dienoyl-CoA + NADPH + H+
